Pathway figure: Spatio-temporal 16p11.2 protein network implicates cortical late mid-fetal brain development and KCTD13-Cul3-RhoA pathway in psychiatric diseases
Paper: Spatio-temporal 16p11.2 protein network implicates cortical late mid-fetal brain development and KCTD13-Cul3-RhoA pathway in psychiatric diseases. Guan Ning Lin, et al. Neuron. ;85(4):742-754. PMC4335356, F4
Candidate Homo sapiens genes, from OCR of the figure and alias matching: NGF, CORO1A, INO80E, PPP4C, KIF22, CUL3, FHL3, TP53, DOC2A, PCNA, ALDOA, UBC, SEZ6L2, YPEL3, CDIPT, MAZ, MVP, CSNK2A1, JUN, HIRIP3, PAGR1, TAOK2, QPRT, APP, PRRT2
Candidate Mus musculus genes, from OCR of the figure and alias matching: Ngf, Coro1a, Ino80e, Ppp4c, Kif22, Cul3, Fhl3, Doc2a, Pcna, Aldoa, Ubc, Sez6l2, Ypel3, Cdipt, Maz, Mvp, Csnk2a1, Jun, ap, Apk, Hirip3, Taok2, Qprt, Apo, App, Prrt2

Caption: (a) The overlap of 16p11.2 genes (left Venn diagram) and their co-expressed interacting partners (right Venn diagram) across four significant spatio-temporal intervals. Statistical significance of observing higher than expected number of overlapping genes (star symbol) was assessed by permutation test using simulated CNVs. The enrichment analyses of 20 interacting pairs shared by four intervals were performed using DAVID. “Signaling by NGF” and “Signaling by Wnt” pathways are significantly enriched. (b) Comparison of spatio-temporal networks across different brain regions within the same developmental period (P3R1, P3R2 and P3R3) and across different developmental periods within the same brain region (P3R2 and P6R2). 16p11 genes are shown as red nodes; their co-expressed interacting partners as grey nodes; and the PPIs between co-expressed genes at a particular developmental period are shown as colored edges: P3R1 (turquoise); P3R2 (blue); P3R3 (greenish gray); P6R2 (purple). The nodes that lost all edges were removed from the corresponding networks. Significant differences are observed across developmental periods but not across brain regions (ANOVA Table below). See also .
